Cysteine and methionine metabolism in Acetobacter tropicalis
Subsystem of Ankrah2021 - Genome scale metabolic model of Drosophila gut microbe Acetobacter tropicalis (BioModels MODEL2002040004), a genome-scale metabolic model of Acetobacter tropicalis. It holds 9 reactions and 8 genes.

1. Cysteine Desulfhydrase (CYSDS), EC 4.4.1.1
   L-Cysteine + H2O => Hydrogen sulfide + Ammonium + Pyruvate  (cytoplasm)
   Genes: AtDm6_3002

2. AHC, EC 3.3.1.1
   S-Adenosyl-L-homocysteine + H2O <=> Adenosine + L-Homocysteine  (cytoplasm)
   Genes: AtDm6_1385

3. 5  methylthioadenosine phosphorylase (MTAP), EC 2.4.2.28
   5-Methylthioadenosine + Phosphate => 5-Methylthio-5-deoxy-D-ribose 1-phosphate + Adenine  (cytoplasm)
   Genes: AtDm6_1342

4. 5-methylthioribose-1-phosphate isomerase (MTRI), EC 5.3.1.23
   5-Methylthio-5-deoxy-D-ribose 1-phosphate => 5-Methylthio-5-deoxy-D-ribulose 1-phosphate  (cytoplasm)
   Genes: AtDm6_0553

5. 5-Methylthio-5-deoxy-D-ribulose 1-phosphate dehydratase (MDRPD), EC 4.2.1.109
   5-Methylthio-5-deoxy-D-ribulose 1-phosphate => H2O + 2-Hydroxy-3-keto-5-methylthiopentenyl-1-phosphate  (cytoplasm)
   Genes: AtDm6_1426

6. HKMPPI, EC 3.1.3.77
   2-Hydroxy-3-keto-5-methylthiopentenyl-1-phosphate (hkmpp_c) <=> 2-Hydroxy-3-keto-5-methylthiopentenyl-1-phosphate (hkmppv_c)  (cytoplasm)
   Genes: AtDm6_1424

7. DKMPPD3, EC 3.1.3.77
   H2O + 2-Hydroxy-3-keto-5-methylthiopentenyl-1-phosphate => 1,2-Dihydroxy-5-(methylthio)pent-1-en-3-one + Phosphate  (cytoplasm)
   Genes: AtDm6_1424

8. 2 3 diketo 5 methylthio 1 phosphopentane degradation reaction (DKMPPD2), EC 1.13.11.54
   1,2-Dihydroxy-5-(methylthio)pent-1-en-3-one + O2 => 4-Methylthio-2-oxobutanoate + Formate + H+  (cytoplasm)
   Genes: AtDm6_1425

9. 5-methylthioribose kinase (MTRK), EC 2.7.1.100
   5-Methylthio-D-ribose + ATP => 5-Methylthio-5-deoxy-D-ribose 1-phosphate + ADP + H+  (cytoplasm)
   Genes: AtDm6_2250

Genes: AtDm6_3002, AtDm6_1385, AtDm6_1342, AtDm6_0553, AtDm6_1426, AtDm6_1424, AtDm6_1425, AtDm6_2250